1-monostearin (cpd34583) in ModelSEED biochemistry

formula C21H42O4, charge 0, mass 358.56; SMILES CCCCCCCCCCCCCCCCCC(=O)OC[C@@H](O)CO; InChIKey VBICKXHEKHSIBG-FQEVSTJZSA-N

Synonyms: (2S)-2,3-dihydroxypropyl octadecanoate; (S)-(+)-1-O-stearoylglycerol; (S)-1-monostearin; 1-octadecanoyl-sn-glycerol; 1-stearoyl-sn-glycerol; MG (18:0/0:0/0:0); monostearin; sn-1-octadecanoyl-monoglyceride

MetaCyc CPD-16717; ChEBI 75550

Formed in:
- H2O + 1-octadecanoyl-sn-glycerol 3-phosphate => Phosphate + 1-monostearin (rxn43998)
- H2O + 1-octadecanoyl-2-(9Z,12Z)-octadecadienoyl-sn-glycerol => H+ + Linoleate + 1-monostearin (rxn51280)